Relations of Homo sapiens NUDT5 in Comparative Toxicogenomics Database, through Pathway Commons
Pathway Commons computed the links between genes from records about chemicals. Many just mean that two genes share a chemical or a treatment in the cited papers.

NUDT5 has its expression controlled by NOG [PMID 27188386].
NUDT5 has its state changed by AQP7 [PMID 11972053, 32406909]; AQP9 [PMID 11972053, 19341753, 32406909]; AS3MT [PMID 28537708, 32406909]; CTSL [PMID 23968587, 32406909]; GSTO1 [PMID 16930657, 32406909]; PNP [PMID 12928150, 19248796, 32406909]; SLCO1B1 [PMID 16479312, 32406909].
NUDT5 is affected by 2-methylcholine [PMID 21179406]; Salinomycin [PMID 19682730]; aflatoxin B1 [PMID 27153756]; all-trans-retinoic acid [PMID 33167477]; arsenite(3-) [PMID 32406909]; atrazine [PMID 22378314]; bisphenol A [PMID 30816183, 32528016, 33670352, 34947998, 37567409]; bisphenol F [PMID 34186270]; cisplatin [PMID 27392435]; cobalt dichloride [PMID 16622835]; copper(II) chloride [PMID 34921933]; cyclosporin A [PMID 27989131]; deguelin [PMID 33512557]; dicrotophos [PMID 28302478]; disodium selenite [PMID 18175754]; dorsomorphin [PMID 27188386]; doxorubicin [PMID 29803840]; ivermectin [PMID 32959892]; methylparaben [PMID 31745603]; nickel atom [PMID 23195993]; paracetamol [PMID 21420995, 22230336, 29067470]; phenobarbital [PMID 19136022, 19159669]; picoxystrobin [PMID 33512557]; rotenone [PMID 33512557]; sodium arsenite [PMID 29361514, 34032870].
NUDT5 is affected by trichostatin A [PMID 26272509, 27188386]; vorinostat [PMID 20543569].
NUDT5 is in a complex with G3BP1.